Gut microbiome in gastrointestinal cancer: a friend or foe?
Gut microbiome in gastrointestinal cancer: a friend or foe?. Yang Liu, et al. Int J Biol Sci. 2022;18(10):4101-4117. PMC9274484, F3

A summarized figure demonstrating the mechanisms of gut microbiome regulating HCC development. Section 1 Commensal bacteria regulate the metabolism of primary and secondary bile acids to control NKT accumulation via CXCL16. Section 2 LPS arising from gram-negative bacteria activate the NF-κB signaling pathway and produce a variety of pro-inflammatory cytokines. LTA in gram-positive bacteria collaboratively with DCA upregulate SASP and COX-2 through TLR2 in HSCs, COX2 mediated PGE2 attenuate anti-tumor immunity through PTGER4.

Candidate Homo sapiens genes, from OCR of the figure and alias matching: CXCR6, CXCL16, TLR4, MYD88, LTA, MT-CO2
Candidate Mus musculus genes, from OCR of the figure and alias matching: Cxcr6, Cxcl16, ba, Myd88, Lta, Tlr2, mt-Co2
